Pathway: dTTP biosynthesis
Organism: Listeria innocua serovar 6a (strain ATCC BAA-680 / CLIP 11262)

Class: Pyrimidine metabolism

Member: Thymidylate synthase, gene thyA (lin1988), UniProt Q92AD4, EC 2.1.1.45
  dUMP + (6R)-5,10-methylene-5,6,7,8-tetrahydrofolate = 7,8-dihydrofolate + dTMP [RHEA:12104]
  Location: Cytoplasm
  Function: Catalyzes the reductive methylation of 2'-deoxyuridine-5'-monophosphate (dUMP) to 2'-deoxythymidine-5'-monophosphate (dTMP) while utilizing 5,10-methylenetetrahydrofolate (mTHF) as the methyl donor and reductant in the reaction, yielding dihydrofolate (DHF) as a by-product. This enzymatic reaction provides an intracellular de novo source of dTMP, an essential precursor for DNA biosynthesis.
  Evidence for the pathway: by sequence model
